Enzyme: carnitine decarboxylase
EC 4.1.1.42
Class: Lyases > Carbon-carbon lyases > Carboxy-lyases
Systematic name: carnitine carboxy-lyase (2-methylcholine-forming)
Also called: carnitine carboxy-lyase

Reaction
- carnitine = 2-methylcholine + CO2

Reactions in KEGG
- Carnitine <=> 2-Methylcholine + CO2 (R02398)

Substrates
- carnitine

Products
- 2-methylcholine; CO2

Comment
- Requires ATP.

History
- EC 4.1.1.42 created 1972

References
- Khairallah EA and Wolf G. Carnitine decarboxylase. The conversion of carnitine to beta-methylcholine. J Biol Chem 242:32-9 (1967) PMID:6016331
